casein kinase I homolog 3
KEGG ortholog K19830
Symbol: YCK3
EC: 2.7.11.1

[Functional classification]
- KEGG Orthology (KO) > Brite Hierarchies > Protein families: metabolism > Protein kinases
- Enzymes > 2. Transferases > 2.7  Transferring phosphorus-containing groups > 2.7.11  Protein-serine/threonine kinases > 2.7.11.1  non-specific serine/threonine protein kinase
- Protein kinases > Serine/threonine kinases: CK1 group > CK1 family [OT]

[Genes in model organisms]
- Saccharomyces cerevisiae (budding yeast): YCK3

[Cross-references]
- COG: COG0515

[References]
- Wang X et al. Prenylated isoforms of yeast casein kinase I, including the novel Yck3p, suppress the gcs1 blockage of cell proliferation from stationary phase. Mol Cell Biol 16:5375-85 (1996) PMID:8816449
